# Trimazosin (INN)
KEGG drug D08212

Properties:
  Formula: C20H29N5O6
  Exact mass: 435.2118
  Mol weight: 435.47

Efficacy:
  Antihypertensive, alpha1-Adrenergic receptor antagonist

Targets:
  ADRA1

Pathways of the targets:
  Neuroactive ligand-receptor interaction (hsa04080)
  Adrenergic signaling in cardiomyocytes (hsa04261)
  Vascular smooth muscle contraction (hsa04270)

Interactions:
  Drug interaction

Class:
  Cardiovascular agent
  DG01466  Adrenergic receptor antagonist
  DG01465  alpha-Adrenergic receptor antagonist
  DG01457  alpha1-Adrenergic receptor antagonist
  DG01739  Peripherally-acting antiadrenergic

Classification:
  Anatomical Therapeutic Chemical (ATC) classification > C CARDIOVASCULAR SYSTEM > C02 ANTIHYPERTENSIVES > C02C ANTIADRENERGIC AGENTS, PERIPHERALLY ACTING > C02CA Alpha-adrenoreceptor antagonists > C02CA03 Trimazosin
  Drug groups > Cardiovascular agent > DG01466  Adrenergic receptor antagonist > DG01465  alpha-Adrenergic receptor antagonist > DG01457  alpha1-Adrenergic receptor antagonist > DG00255  Trimazosin
  Drug groups > Cardiovascular agent > DG01739  Peripherally-acting antiadrenergic > DG00255  Trimazosin
  Target-based classification of drugs > G Protein-coupled receptors > Rhodopsin family > Adrenaline > ADRA1

Comment:
  Prazosin derivative
  ATC code: C02CA03
  Chemical structure group: DG00255

Cross-references:
  CAS: 35795-16-5
  PubChem: 96024900
  LigandBox: D08212
  NIKKAJI: J19.681I
